Pathway: GMP biosynthesis
Organism: Cryptococcus deneoformans (strain JEC21 / ATCC MYA-565) (Cryptococcus neoformans var. neoformans serotype D)

Class: Purine metabolism

Sub-pathway: GMP from XMP (L-Gln route)
Step 1 of 1: GMP synthase [glutamine-hydrolyzing], gene GUA1 (CNK02180), UniProt Q5K9E9, EC 6.3.5.2
  XMP + L-glutamine + ATP + H2O = GMP + L-glutamate + AMP + diphosphate + 2 H(+) [RHEA:11680]
  Cofactors: Mg(2+)
  Location: Cytoplasm, cytosol
  Function: Catalyzes the conversion of xanthine monophosphate (XMP) to GMP in the presence of glutamine and ATP through an adenyl-XMP intermediate.
  Evidence for the pathway: by similarity
